MNXR149743: 12-HPETE hydroxymutase

Reaction: Hepoxilin B3 = (12S)-hydroperoxy-(5Z,8Z,10E,14Z)-eicosatetraenoate
Mass and charge balanced.
EC numbers: 5.4.4.-

The same reaction in each source database:
- ModelSEED rxn04846 (12-HPETE hydroxymutase; R07040): 12(S)-HPETE = Hepoxilin B3
